A variety of tissues
Organism: Homo sapiens
Source: UniProt tissue, tissue

Members (17):
BCL2, CRTAP, DUT, EDNRA, GNG7, GPHA2, IFRD1, IGF1R, IRF3, KLC1, MCC, PTPRG, RAD51C, RAN, SYT7, TPK1, ZNF101